1-(5Z,8Z,11Z,14Z-eicosatetraenoyl)-sn-glycero-3-phosphate + (9Z)-octadecenoyl-CoA = 1-(5Z,8Z,11Z,14Z)-eicosatetraenoyl-2-(9Z)-octadecenoyl-sn-glycero-3-phosphate + CoA
Rhea reaction RHEA:37455

Participants:
- 1-(5Z,8Z,11Z,14Z-eicosatetraenoyl)-sn-glycero-3-phosphate [1-arachidonoyl-sn-glycerol 3-phosphate(2−)]: CHEBI:74938; formula C23H37O7P, charge -2; SMILES CCCCC/C=C\C/C=C\C/C=C\C/C=C\CCCC(=O)OC[C@@H](O)COP(=O)([O-])[O-]
- (9Z)-octadecenoyl-CoA [oleoyl-CoA(4−)]: CHEBI:57387; formula C39H64N7O17P3S, charge -4; SMILES CCCCCCCC/C=C\CCCCCCCC(=O)SCCNC(=O)CCNC(=O)[C@H](O)C(C)(C)COP(=O)([O-])OP(=O)([O-])OC[C@H]1O[C@@H](n2cnc3c(N)ncnc32)[C@H](O)[C@@H]1OP(=O)([O-])[O-]
- 1-(5Z,8Z,11Z,14Z)-eicosatetraenoyl-2-(9Z)-octadecenoyl-sn-glycero-3-phosphate [1-arachidonoyl-2-oleoyl-sn-glycero-3-phosphate(2−)]: CHEBI:74941; formula C41H69O8P, charge -2; SMILES CCCCC/C=C\C/C=C\C/C=C\C/C=C\CCCC(=O)OC[C@H](COP(=O)([O-])[O-])OC(=O)CCCCCCC/C=C\CCCCCCCC
- CoA [coenzyme A(4−)]: CHEBI:57287; formula C21H32N7O16P3S, charge -4; SMILES CC(C)(COP(=O)([O-])OP(=O)([O-])OC[C@H]1O[C@@H](n2cnc3c(N)ncnc32)[C@H](O)[C@@H]1OP(=O)([O-])[O-])[C@@H](O)C(=O)NCCC(=O)NCCS
Reaction SMILES (left to right): CCCCC/C=C\C/C=C\C/C=C\C/C=C\CCCC(=O)OC[C@@H](O)COP(=O)([O-])[O-].CCCCCCCC/C=C\CCCCCCCC(=O)SCCNC(=O)CCNC(=O)[C@H](O)C(C)(C)COP(=O)([O-])OP(=O)([O-])OC[C@H]1O[C@@H](N2C=NC3=C2N=CN=C3N)[C@H](O)[C@@H]1OP(=O)([O-])[O-]>>CCCCC/C=C\C/C=C\C/C=C\C/C=C\CCCC(=O)OC[C@H](COP(=O)([O-])[O-])OC(=O)CCCCCCC/C=C\CCCCCCCC.CC(C)(COP(=O)([O-])OP(=O)([O-])OC[C@H]1O[C@@H](N2C=NC3=C2N=CN=C3N)[C@H](O)[C@@H]1OP(=O)([O-])[O-])[C@@H](O)C(=O)NCCC(=O)NCCS
Status: approved, chemically balanced.
Gene Ontology function: GO:0003841 1-acylglycerol-3-phosphate O-acyltransferase activity
Specific form of: a 1-acyl-sn-glycero-3-phosphate + (9Z)-octadecenoyl-CoA = a 1-acyl-2-(9Z-octadecenoyl)-sn-glycero-3-phosphate + CoA (RHEA:37427)

Enzymes curated in Swiss-Prot (13 proteins, 8 organisms):
- Homo sapiens (Human): GPAT3, Glycerol-3-phosphate acyltransferase 3 (Q53EU6; physiological direction left-to-right; experimental; PMID:19318427); ABHD5, 1-acylglycerol-3-phosphate O-acyltransferase ABHD5 (Q8WTS1; physiological direction left-to-right; by similarity); AGPAT5, 1-acyl-sn-glycerol-3-phosphate acyltransferase epsilon (Q9NUQ2; physiological direction left-to-right; experimental; PMID:21173190)
- Mus musculus (Mouse): Gpat3, Glycerol-3-phosphate acyltransferase 3 (Q8C0N2; physiological direction left-to-right; by similarity); Agpat5, 1-acyl-sn-glycerol-3-phosphate acyltransferase epsilon (Q9D1E8; physiological direction left-to-right; by similarity); Abhd5, 1-acylglycerol-3-phosphate O-acyltransferase ABHD5 (Q9DBL9; physiological direction left-to-right; experimental; PMID:19801371)
- Danio rerio (Zebrafish) (Brachydanio rerio): gpat3, Glycerol-3-phosphate acyltransferase 3 (Q6DG38; physiological direction left-to-right; by similarity)
- Gallus gallus (Chicken): GPAT3, Glycerol-3-phosphate acyltransferase 3 (Q5ZLL8; physiological direction left-to-right; by similarity)
- Pongo abelii (Sumatran orangutan) (Pongo pygmaeus abelii): ABHD5, 1-acylglycerol-3-phosphate O-acyltransferase ABHD5 (Q5RBI4; physiological direction left-to-right; by similarity)
- Rattus norvegicus (Rat): Gpat3, Glycerol-3-phosphate acyltransferase 3 (Q4V8J4; physiological direction left-to-right; by similarity); Abhd5, 1-acylglycerol-3-phosphate O-acyltransferase ABHD5 (Q6QA69; physiological direction left-to-right; by similarity)
- Sus scrofa (Pig): ABHD5, 1-acylglycerol-3-phosphate O-acyltransferase ABHD5 (Q5EE05; physiological direction left-to-right; by similarity)
- Xenopus laevis (African clawed frog): gpat3, Glycerol-3-phosphate acyltransferase 3 (Q68F37; physiological direction left-to-right; by similarity)

Literature: PMID:21173190, PMID:19318427, PMID:19801371
